RHEA:77647: (2E,10E)-dode-2,10-dicenoyl-CoA + oxaloacetate + H(+) = [4-(deca-1,8-diyl)-2,5-dioxo-2,5-dihydro-3-furanyl]acetate + CoA + H2O

Left side:
- (2E,10E)-dode-2,10-dicenoyl-CoA [(2E,10E)-dode-2,10-dicenoyl-CoA(4−)]: CHEBI:197428; formula C33H50N7O17P3S, charge -4; SMILES C/C=C/CCCCCC/C=C/C(=O)SCCNC(=O)CCNC(=O)[C@H](O)C(C)(C)COP(=O)([O-])OP(=O)([O-])OC[C@H]1O[C@@H](n2cnc3c(N)ncnc32)[C@H](O)[C@@H]1OP(=O)([O-])[O-]
- oxaloacetate [oxaloacetate(2−)]: CHEBI:16452; formula C4H2O5, charge -2; SMILES O=C([O-])CC(=O)C(=O)[O-]
- H(+) [hydron]: CHEBI:15378; formula H, charge 1; SMILES [H+]
Right side:
- [4-(deca-1,8-diyl)-2,5-dioxo-2,5-dihydro-3-furanyl]acetate: CHEBI:197420; formula C16H19O5, charge -1; SMILES C/C=C/CCCCC/C=C/C1=C(CC(=O)[O-])C(=O)OC1=O
- CoA [coenzyme A(4−)]: CHEBI:57287; formula C21H32N7O16P3S, charge -4; SMILES CC(C)(COP(=O)([O-])OP(=O)([O-])OC[C@H]1O[C@@H](n2cnc3c(N)ncnc32)[C@H](O)[C@@H]1OP(=O)([O-])[O-])[C@@H](O)C(=O)NCCC(=O)NCCS
- H2O [water]: CHEBI:15377; formula H2O, charge 0; SMILES O
Reaction SMILES (left to right): C/C=C/CCCCCC/C=C/C(=O)SCCNC(=O)CCNC(=O)[C@H](O)C(C)(C)COP(=O)([O-])OP(=O)([O-])OC[C@H]1O[C@@H](N2C=NC3=C2N=CN=C3N)[C@H](O)[C@@H]1OP(=O)([O-])[O-].O=C([O-])CC(=O)C(=O)[O-].[H+]>>C/C=C/CCCCC/C=C/C1=C(CC(=O)[O-])C(=O)OC1=O.CC(C)(COP(=O)([O-])OP(=O)([O-])OC[C@H]1O[C@@H](N2C=NC3=C2N=CN=C3N)[C@H](O)[C@@H]1OP(=O)([O-])[O-])[C@@H](O)C(=O)NCCC(=O)NCCS.[H]O[H]
Status: approved, chemically balanced.
Comment: Multi-step reaction: RHEA:77751 and RHEA:77755

Literature: PMID:36374185, PMID:26558485
